Relations between molecules in a Homo sapiens pathway from PathBank.
The pairs below are inferred automatically from reactions and complexes. Any citations are for those, not for the pair itself.

histamine affects HRH1 [PMID 2419744, 11238657, 12147327, 16354729, 18360087, 23333628].
1-phosphatidyl-1D-myo-inositol 4,5-bisphosphate is consumed under control of PLCB1 [PMID 11672421, 11752597, 15219998, 15343367, 17376402].
1-phosphatidyl-1D-myo-inositol 4,5-bisphosphate is used to produce 1D-myo-inositol 1,4,5-trisphosphate [PMID 7486687, 10579907, 11399424, 11672421, 11752597, 13678960 and 5 more]; 1,2-diacyl-sn-glycerol.
PLCB1 controls production of 1D-myo-inositol 1,4,5-trisphosphate [PMID 1319997, 1328213, 1708307, 2558572, 3144974, 7683662 and 35 more]; 1,2-diacyl-sn-glycerol [PMID 1333955, 1374290, 1376928, 1599430, 1644792, 1705565 and 20 more].
ITPR1 controls transport of the chemical calcium(2+) [PMID 1693919, 11413485, 12471263, 15545263, 16920709, 17429043 and 5 more].
Found in complexes with one another: GNAQ, GNB1, GNG2, HRH1 [PMID 7972043, 9238069, 10518015, 15004227, 15782186, 16099817 and 3 more].
GNAQ interacts with PLCB1 [PMID 11753430, 12193606, 16754659].
NFKB1 interacts with PRKCB.

Genes (8): GNAQ, GNB1, GNG2, HRH1, ITPR1, NFKB1, PLCB1, PRKCB
Small molecules (5): 1,2-diacyl-sn-glycerol; 1-phosphatidyl-1D-myo-inositol 4,5-bisphosphate; 1D-myo-inositol 1,4,5-trisphosphate; calcium(2+); histamine

Pathway: Deptropine H1-Antihistamine Action